WBP2: pathway-derived functional interactions
Reactome functional interaction network. Organism: Homo sapiens.

- WBP2 is acted on by [expression control] CEBPB, CTCF, EGR1, ESR1, SIX5, SREBF1, USF1, USF2.